# Zalcitabine Action Pathway (SMP0000746, PW000723)

Organism: Homo sapiens
Category: Metabolite Pathway / Drug Action

## Summary
Zalcitabine (ddc) is a dideoxynucleoside antiretroviral drug that when used in combination with zidovudine improves the viral load and CD4+ cell count of patients infected with Human Immunodeficiency Virus Type 1 (HIV-1). Zalcitabine is phosphorylated to it’s active form metabolite 2′,3′-dideoxycytidine 5′-triphosphate (ddCTP) in both healthy and infected cells. ddCTP competes with deoxycytidine triphosphate inhibiting the enzyme reverse transcriptase from using the substrates to elongate the viral DNA strand ultimately halting HIV replication.

## Metabolites
Adenosine monophosphate; Adenosine triphosphate; Dideoxycytidine 5'-Triphosphate; Pyrophosphate; Zalcitabine

## Reactions and transport
1. Adenosine triphosphate => Pyrophosphate + Adenosine monophosphate; in Nucleus
2. Zalcitabine => Dideoxycytidine 5'-Triphosphate

## References
PMID 8598838, PMID 9179531, PMID 8097417